Attempts to remodel the pathways of gemcitabine metabolism: Recent approaches to overcoming tumours with acquired chemoresistance
Attempts to remodel the pathways of gemcitabine metabolism: Recent approaches to overcoming tumours with acquired chemoresistance. Yuriko Saiki, et al. Cancer Drug Resist. 2020;3(4):819-831. PMC8992552, F2

Metabolism and action of gemcitabine [difluoro 2’-deoxycytidine (dFdC)]. dFdC is transported into the cell through nucleoside transporters (hNTs), then stepwise phosphorylated by deoxycytidine kinase (DCK), nucleoside monophosphate kinase (NMPK), and nucleoside diphosphate kinase (NDPK), to form active triphosphate metabolite (dFdCTP). This molecule then inhibits DNA and RNA synthesis. Diphosphate metabolite (dFdCDP) inhibits ribonucleotide reductase (RR), an enzyme that catalyses the conversion of ribonucleotide (CDP) to deoxyribonucleotide (dCDP). The majority of dFdC is inactivated mainly by cytidine deaminase (CDA) mediated conversion to difluorodeoxyuridine (dFdU) and then excreted through the ABC transporter. Deamination of dFdCMP to dFdUMP by deoxycytidylate deaminase (dCMP deaminase) and subsequent dephosphorylation forms dFdU; this is another inactivation pathway of dFdC. dFdUMP inhibits thymidylate synthase (TS), resulting in the depletion of the dTMP pool. dFdCTP inhibits dCMP deaminase
